A human gene variant entry

[Variations]
* reduced expression

[Networks]
* Cell cycle (cancer) (nt06230)
* Gastric cancer (nt06261)

[Diseases]
* Gastric cancer (H00018)

Name of this variant: CDKN1B reduced expression
KEGG variant 1027v2, Homo sapiens
Type: 
Gene: CDKN1B  cyclin dependent kinase inhibitor 1B

[References]
* Panani AD. Cytogenetic and molecular aspects of gastric cancer: clinical implications. Cancer Lett 266:99-115 (2008) PMID:18381231
* Kim DH et al. Reduced expression of the cell-cycle inhibitor p27Kip1 is associated with progression and lymph node metastasis of gastric carcinoma. Histopathology 36:245-51 (2000) PMID:10692028
